Signed pathway graph from Reactome. Organism: Homo sapiens.

GUK1 activates or gives rise to (+) GMP; ADP; dGMP; GDP
GDP activates or gives rise to (+) ATP; GMP
GMP activates or gives rise to (+) ADP; GDP
ADP activates or gives rise to (+) GMP; ATP; dGMP
ATP activates or gives rise to (+) dGDP; ADP; GDP
dGDP activates or gives rise to (+) ATP; dGMP
dGMP activates or gives rise to (+) dGDP; ADP

Genes (1): GUK1

Pathway: Reversible phosphorylation of cytosolic nucleoside monophosphates by guanylate kinase 1